Reaction: H2O + Ampicillin <-> Substituted beta-amino acid (SABIO-RK)
MetaNetX Reaction: MNXR132808

Aeromonas hydrophila: beta-lactamase (EC 3.5.2.6), Q6X1Y9. Source: An overview of the kinetic parameters of class B beta-lactamases (PMID 8471035).
  Ampicillin + H2O => Substituted beta-amino acid
  values for wildtype A2, pH 7.0, 30.0 °C: kcat/Km(Ampicillin) 2.7e+05 M^-1 s^-1
Aeromonas sobria: beta-lactamase (EC 3.5.2.6). Source: Biochemical characterization of the carbapenem-hydrolyzing beta-lactamase AsbM1 from Aeromonas sobria AER 14M: a member of a novel subgroup of metallo-beta-lactamases (PMID 8998985).
  H2O + Ampicillin => Substituted beta-amino acid; pH 7.2, 25 °C; kcat 0.13 s^-1, kcat/Km(Ampicillin) 2000 M^-1 s^-1, Km(Ampicillin) 6.5e-05 M
Bacillus cereus: beta-lactamase (EC 3.5.2.6).
  Ampicillin + H2O => Substituted beta-amino acid; rate law Michaelis-Menten; recombinant; pH 7, 20 °C; kcat/Km(Ampicillin) 2e+07 M^-1 s^-1, Km(Ampicillin) 0.00025 M, kcat 5000 s^-1
Bacillus cereus: beta-lactamase (EC 3.5.2.6), blaY (P00809). Source: Site-directed mutagenesis of beta-lactamase I. Single and double mutants of Glu-166 and Lys-73 (PMID 1980064).
  Ampicillin + H2O => Substituted beta-amino acid
  values for mutant K73R, E166D, pH 7.0, 20.0 °C: Km(Ampicillin) 0.00018 M, kcat(Ampicillin) 1.4 s^-1, kcat/Km(Ampicillin) 8000 M^-1 s^-1
  values for mutant E166D, pH 7.0, 20.0 °C: Km(Ampicillin) 0.00046 M, kcat(Ampicillin) 140 s^-1, kcat/Km(Ampicillin) 3.08e+05 M^-1 s^-1
  values for mutant K73R, pH 7.0, 20.0 °C: Km(Ampicillin) 8.2e-05 M, kcat(Ampicillin) 1.3 s^-1, kcat/Km(Ampicillin) 1.6e+04 M^-1 s^-1
  values for wildtype, pH 7.0, 20.0 °C: Km(Ampicillin) 0.00025 M, kcat(Ampicillin) 5000 s^-1, kcat/Km(Ampicillin) 2e+07 M^-1 s^-1
Bacillus cereus: beta-lactamase (EC 3.5.2.6), P14488. Source: An overview of the kinetic parameters of class B beta-lactamases (PMID 8471035).
  Ampicillin + H2O => Substituted beta-amino acid; rate law Michaelis-Menten; pH 6, 30 °C; kcat/Km(Ampicillin) 7.2e+05 M^-1 s^-1, Km(Ampicillin) 0.00153 ± 0.000115 M, kcat 1105 s^-1
Bacillus licheniformis: beta-lactamase (EC 3.5.2.6).
  Ampicillin + H2O => Substituted beta-amino acid; rate law Michaelis-Menten; recombinant; pH 7, 30 °C; concentration(KCl) 0.15 M, kcat/Km(Ampicillin) 1.06e+07 M^-1 s^-1, kcat 2241 s^-1, Km(Ampicillin) 0.00021 M
Bacteroides fragilis: beta-lactamase (EC 3.5.2.6), ccrA (P25910). Source: Biochemical characterization of the metallo-beta-lactamase CcrA from Bacteroides fragilis TAL3636 (PMID 1510410).
  Ampicillin + H2O => Substituted beta-amino acid; rate law Michaelis-Menten; recombinant; pH 7.2, 25 °C; Km(Ampicillin) 0.00012 M, kcat 190 s^-1
Bacteroides fragilis: beta-lactamase (EC 3.5.2.6), ccrA (P25910). Source: High-yield expression, purification, and characterization of active, soluble Bacteroides fragilis metallo-beta-lactamase, CcrA (PMID 9126607).
  H2O + Ampicillin => Substituted beta-amino acid; rate law Michaelis-Menten; recombinant; pH 7, 25 °C; concentration(unknown compound) 1.2e-09 M, Km(Ampicillin) 0.00025 M, kcat 75 s^-1
Burkholderia pseudomallei: beta-lactamase (EC 3.5.2.6), oxa-57 (Q6ZZZ2). Source: Functional characterization of OXA-57, a class D beta-lactamase from Burkholderia pseudomallei (PMID 15793160).
  Ampicillin + H2O => Substituted beta-amino acid; recombinant; kcat/Km(Ampicillin) 7540 M^-1 s^-1, kcat 0.54 ± 0.1 s^-1, Km(Ampicillin) 7.19e-05 ± 9.6e-06 M
  Ampicillin + H2O => Substituted beta-amino acid
  H2O + Ampicillin => Substituted beta-amino acid
Citrobacter diversus: beta-lactamase (EC 3.5.2.6).
  Ampicillin + H2O => Substituted beta-amino acid; rate law Michaelis-Menten; pH 7.2, 30 °C; kcat/Km(Ampicillin) 5.4e+06 ± 8e+05 M^-1 s^-1, kcat 119 ± 4 s^-1, concentration(Ampicillin) 0.0002 to 0.0006 M, Km(Ampicillin) 2.2e-05 ± 4e-06 M
  H2O + Ampicillin => Substituted beta-amino acid; rate law Michaelis-Menten; pH 7.2, 30 °C; kcat 55 ± 2 s^-1, kcat/Km(Ampicillin) 2.3e+06 ± 4e+05 M^-1 s^-1, concentration(Ampicillin) 0.0002 to 0.0006 M, Km(Ampicillin) 2.4e-05 ± 6e-06 M
Enterobacter cloacae: beta-lactamase (EC 3.5.2.6).
  H2O + Ampicillin => Substituted beta-amino acid; rate law Michaelis-Menten; recombinant; pH 7, 30 °C; kcat/Km(Ampicillin) 3.7e+05 M^-1 s^-1, Km(Ampicillin) 9.7e-07 M, kcat 0.36 s^-1
Escherichia coli: beta-lactamase (EC 3.5.2.6).
  Ampicillin + H2O => Substituted beta-amino acid; recombinant; pH 7, 24 °C; Km(Ampicillin) 5e-05 M, kcat 2000 s^-1
  H2O + Ampicillin => Substituted beta-amino acid; rate law Michaelis-Menten; recombinant; pH 7, 22 °C; Km(Ampicillin) 2.7e-05 ± 5e-06 M, kcat 1040 ± 120 s^-1, concentration(Ampicillin) 5e-05 to 0.0002 M, kcat/Km(Ampicillin) 3.9e+07 ± 8e+06 M^-1 s^-1
Escherichia coli: beta-lactamase (EC 3.5.2.6). Source: Kinetic properties of four plasmid-mediated AmpC beta-lactamases (PMID 16189104).
  Ampicillin + H2O => Substituted beta-amino acid; rate law Michaelis-Menten; recombinant; pH 7, 30 °C; kcat 1 ± 0.2 s^-1, Km(Ampicillin) 1.7e-06 ± 2e-07 M, kcat/Km(Ampicillin) 6e+05 ± 1e+04 M^-1 s^-1
  Ampicillin + H2O => Substituted beta-amino acid; rate law Michaelis-Menten; recombinant; pH 7, 30 °C; kcat/Km(Ampicillin) 3.4e+06 ± 1e+05 M^-1 s^-1, kcat 0.55 ± 0.05 s^-1, Km(Ampicillin) 1.6e-07 ± 2e-08 M
  Ampicillin + H2O => Substituted beta-amino acid; rate law Michaelis-Menten; recombinant; pH 7, 30 °C; Km(Ampicillin) 2.2e-06 ± 2e-07 M, kcat 0.45 ± 0.05 s^-1, kcat/Km(Ampicillin) 2e+05 ± 2e+04 M^-1 s^-1
  H2O + Ampicillin => Substituted beta-amino acid; rate law Michaelis-Menten; recombinant; pH 7, 30 °C; kcat/Km(Ampicillin) 3.4e+06 ± 1e+05 M^-1 s^-1, Km(Ampicillin) 1.6e-07 ± 2e-08 M, kcat 0.55 ± 0.05 s^-1
Escherichia coli: beta-lactamase (EC 3.5.2.6), ampC (P00811). Source: Catalytic mechanism of active-site serine beta-lactamases: role of the conserved hydroxy group of the Lys-Thr(Ser)-Gly triad (PMID 8042993).
  H2O + Ampicillin => Substituted beta-amino acid
  H2O + Ampicillin => Substituted beta-amino acid; rate law Michaelis-Menten; recombinant; Km(Ampicillin) 3.07e-06 ± 4e-08 M, kcat/Km(Ampicillin) 9.8e+05 ± 3e+04 M^-1 s^-1, kcat 3 ± 0.07 s^-1
Escherichia coli: beta-lactamase (EC 3.5.2.6), bla (P62593). Source: Effects on substrate profile by mutational substitutions at positions 164 and 179 of the class A TEM(pUC19) beta-lactamase from Escherichia coli (PMID 10438473).
  H2O + Ampicillin => Substituted beta-amino acid
  values for mutant TEMpUC19 D179G, pH 7.0, 22.0 °C: Km(Ampicillin) 0.0011 M, kcat(Ampicillin) 13 s^-1, kcat/Km(Ampicillin) 1.2e+04 M^-1 s^-1
  values for mutant TEMpUC19 D179N, pH 7.0, 22.0 °C: Km(Ampicillin) 8.5e-05 M, kcat(Ampicillin) 1.6 s^-1, kcat/Km(Ampicillin) 1.8e+04 M^-1 s^-1
  values for mutant TEMpUC19 R164S, pH 7.0, 22.0 °C: Km(Ampicillin) 3.7e-05 M, kcat(Ampicillin) 15 s^-1, kcat/Km(Ampicillin) 4.2e+05 M^-1 s^-1
  values for mutant TEMpUC19 R164N, pH 7.0, 22.0 °C: Km(Ampicillin) 7.1e-06 M, kcat(Ampicillin) 79 s^-1, kcat/Km(Ampicillin) 1.1e+07 M^-1 s^-1
  values for wildtype TEMpUC19, pH 7.0, 22.0 °C: Km(Ampicillin) 2.7e-05 M, kcat(Ampicillin) 1040 s^-1, kcat/Km(Ampicillin) 3.9e+07 M^-1 s^-1
Escherichia coli: beta-lactamase (EC 3.5.2.6), bla (P62593). Source: Substitution of Asp for Asn at position 132 in the active site of TEM beta-lactamase. Activity toward different substrates and effects of neighboring residues (PMID 7822310).
  Ampicillin + H2O => Substituted beta-amino acid; rate law Michaelis-Menten; pH 7, 30 °C; Km(Ampicillin) 0.00015 M, concentration(Ampicillin) 0.00075 M, kcat 1089 s^-1, kcat/Km(Ampicillin) 7.3e+06 M^-1 s^-1
  H2O + Ampicillin => Substituted beta-amino acid
Escherichia coli: beta-lactamase (EC 3.5.2.6), bla (P62593). Source: Cephalosporin substrate specificity determinants of TEM-1 beta-lactamase (PMID 9360991).
  H2O + Ampicillin => Substituted beta-amino acid; rate law Michaelis-Menten; recombinant; pH 7, 30 °C; Km(Ampicillin) 5e-05 ± 2e-06 M, kcat/Km(Ampicillin) 2.86e+07 ± 5.5e+06 M^-1 s^-1, kcat 1428 ± 24 s^-1, concentration(Ampicillin) 1e-05 to 0.0001 M
  Ampicillin + H2O => Substituted beta-amino acid
  H2O + Ampicillin => Substituted beta-amino acid
Escherichia coli: beta-lactamase (EC 3.5.2.6), TEM-1 (Q6SJ61). Source: Catalytic mechanism of active-site serine beta-lactamases: role of the conserved hydroxy group of the Lys-Thr(Ser)-Gly triad (PMID 8042993).
  H2O + Ampicillin => Substituted beta-amino acid; rate law Michaelis-Menten; recombinant; Km(Ampicillin) 7.6e-05 ± 3e-06 M, kcat/Km(Ampicillin) 1.16e+07 ± 5e+05 M^-1 s^-1, kcat 880 ± 10 s^-1
  H2O + Ampicillin => Substituted beta-amino acid
Escherichia coli: beta-lactamase (EC 3.5.2.6), bla (Q8KSA6). Source: Molecular and kinetic comparison of the novel extended-spectrum beta-lactamases CTX-M-25 and CTX-M-26 (PMID 15561863).
  H2O + Ampicillin => Substituted beta-amino acid; recombinant; pH 7, 37 °C; Km(Ampicillin) 7.7e-06 M, kcat/Km(Ampicillin) 8e+05 M^-1 s^-1, kcat 5.9 s^-1
Escherichia coli: beta-lactamase (EC 3.5.2.6), bla (Q9S169). Source: A new SHV-derived extended-spectrum beta-lactamase (SHV-24) that hydrolyzes ceftazidime through a single-amino-acid substitution (D179G) in the -loop (PMID 10817740).
  Ampicillin + H2O => Substituted beta-amino acid; recombinant; pH 7, 30 °C; Km(Ampicillin) 3.2e-05 M, Vmax 3.333e-08 M s^-1, Vmax/Km(Ampicillin) 0.001042 s^-1
  H2O + Ampicillin => Substituted beta-amino acid; inhibited by Clavulanic acid; rate law Inhibition; recombinant; pH 7, 30 °C; Ki(Clavulanic acid) 5.7e-08 M
Haemophilus ducreyi: beta-lactamase (EC 3.5.2.6). Source: Purification and characterization of a beta-lactamase from Haemophilus ducreyi in Escherichia coli (PMID 11570857).
  H2O + Ampicillin => Substituted beta-amino acid; rate law Michaelis-Menten; recombinant; pH 7, 37 °C; kcat/Km(Ampicillin) 2.4e+07 M^-1 s^-1, kcat 1460 s^-1, Km(Ampicillin) 6e-05 M
Klebsiella pneumoniae: beta-lactamase (EC 3.5.2.6).
  Ampicillin + H2O => Substituted beta-amino acid; rate law Michaelis-Menten; recombinant; pH 7, 25 °C; Km(Ampicillin) 9.4e-05 M
  Ampicillin + H2O => Substituted beta-amino acid; rate law Inhibition; recombinant; pH 7.4, 25 °C; unknown(Sulbactam) 6500 ± 600 M^-1 s^-1, kinact 0.056 ± 0.003 s^-1, unknown 1.3e+04 ± 100, Ki(Sulbactam) 8.6e-06 ± 7e-07 M, kcat 730 ± 40 s^-1
  Ampicillin + H2O => Substituted beta-amino acid; rate law Inhibition; recombinant; pH 7.4, 25 °C; kcat 0.37 ± 0.19 s^-1, unknown(Penem2) 3.9e+06 ± 3e+05 M^-1 s^-1, kinact 0.186 ± 0.008 s^-1, Ki(Penem2) 4.8e-08 ± 4e-09 M, unknown 2 ± 1
  H2O + Ampicillin => Substituted beta-amino acid; rate law Michaelis-Menten; recombinant; pH 7, 37 °C; Vmax 2.703e-05 ± 4.583e-06 mol s^-1 g^-1, Km(Ampicillin) 1.4e-05 ± 4e-06 M
  Ampicillin + H2O => Substituted beta-amino acid; rate law Michaelis-Menten; recombinant; pH 7, 30 °C; Km(Ampicillin) 0.000148 ± 1.98e-06 M, kcat/Km(Ampicillin) 3.172e+06 ± 4.981e+05 M^-1 s^-1, kcat 469.6 ± 0.987 s^-1
Klebsiella pneumoniae: beta-lactamase (EC 3.5.2.6), bla (P0AD64). Source: Probing active site chemistry in SHV beta-lactamase variants at Ambler position 244. Understanding unique properties of inhibitor resistance (PMID 16803899).
  Ampicillin + H2O => Substituted beta-amino acid; rate law Michaelis-Menten; recombinant; pH 7.4, 25 °C; kcat/Km(Ampicillin) 2.2e+07 ± 3e+06 M^-1 s^-1, Km(Ampicillin) 0.000165 ± 1e-05 M, concentration(unknown compound) 7e-09 M, kcat 3700 ± 400 s^-1
  H2O + Ampicillin => Substituted beta-amino acid
Klebsiella pneumoniae: beta-lactamase (EC 3.5.2.6), bla (P0AD64). Source: Role of Asp104 in the SHV beta-lactamase (PMID 16982784).
  H2O + Ampicillin => Substituted beta-amino acid
  H2O + Ampicillin => Substituted beta-amino acid; rate law Michaelis-Menten; recombinant; pH 7.4, 22 °C; kcat/Km(Ampicillin) 2e+07 ± 2.7e+06 M^-1 s^-1, Km(Ampicillin) 0.00012 ± 2.7e-05 M, kcat 2400 ± 214 s^-1
Klebsiella pneumoniae: beta-lactamase (EC 3.5.2.6), bla (P0AD64). Source: Overcoming resistance to beta-lactamase inhibitors: comparing sulbactam to novel inhibitors against clavulanate resistant SHV enzymes with substitutions at Ambler position 244 (PMID 17848099).
  H2O + Ampicillin => Substituted beta-amino acid; inhibited by Penem1; rate law Inhibition; recombinant; pH 7.4, 25 °C; Ki(Penem1) 1.4e-08 ± 2e-09 M, unknown(Penem1) 1.23e+07 ± 1.6e+06 M^-1 s^-1, unknown 2 ± 1, kcat 0.35 ± 0.17 s^-1, kinact 0.17 ± 0.01 s^-1
  H2O + Ampicillin => Substituted beta-amino acid; inhibited by Penem1
  Ampicillin + H2O => Substituted beta-amino acid; inhibited by Penem2
Klebsiella pneumoniae: beta-lactamase (EC 3.5.2.6), blaCTX-M-26 (Q8GD10). Source: Molecular and kinetic comparison of the novel extended-spectrum beta-lactamases CTX-M-25 and CTX-M-26 (PMID 15561863).
  H2O + Ampicillin => Substituted beta-amino acid; recombinant; pH 7, 37 °C; kcat/Km(Ampicillin) 5e+05 M^-1 s^-1, kcat 12 s^-1, Km(Ampicillin) 2.4e-05 M
Klebsiella pneumoniae subsp. ozaenae: beta-lactamase (EC 3.5.2.6), bla (P0A9Z9). Source: Role of Ser-238 and Lys-240 in the hydrolysis of third-generation cephalosporins by SHV-type beta-lactamases probed by site-directed mutagenesis and three-dimensional modeling (PMID 8429044).
  Ampicillin + H2O => Substituted beta-amino acid; rate law Michaelis-Menten; recombinant; pH 7, 25 °C; Km(Ampicillin) 3.5e-05 M
Moraxella catarrhalis: beta-lactamase (EC 3.5.2.6), bla (Q49095). Source: Characterization of cell-bound papain-soluble beta-lactamases in BRO-1 and BRO-2 producing strains of Moraxella (Branhamella) catarrhalis and Moraxella nonliquefaciens (PMID 1396750).
  Ampicillin + H2O => Substituted beta-amino acid; rate law Michaelis-Menten; pH 7, 30 °C; Km(Ampicillin) 4.6e-06 M, kcat 32 s^-1, concentration(Ampicillin) 2.3e-06 to 2.3e-05 M, kcat/Km(Ampicillin) 7.1e+06 M^-1 s^-1
Moraxella catarrhalis: beta-lactamase (EC 3.5.2.6), bla (Q59514). Source: Characterization of cell-bound papain-soluble beta-lactamases in BRO-1 and BRO-2 producing strains of Moraxella (Branhamella) catarrhalis and Moraxella nonliquefaciens (PMID 1396750).
  H2O + Ampicillin => Substituted beta-amino acid; rate law Michaelis-Menten; pH 7, 30 °C; kcat 33 s^-1, concentration(Ampicillin) 1.25e-06 to 1.25e-05 M, Km(Ampicillin) 2.5e-06 M, kcat/Km(Ampicillin) 1.4e+07 M^-1 s^-1
Morganella morganii: beta-lactamase (EC 3.5.2.6).
  Ampicillin + H2O => Substituted beta-amino acid; rate law Michaelis-Menten; recombinant; pH 7, 30 °C; Km(Ampicillin) 1.3e-07 ± 9e-09 M, kcat 0.065 ± 0.003 s^-1, kcat/Km(Ampicillin) 5e+05 ± 2e+04 M^-1 s^-1
Mycobacterium tuberculosis: beta-lactamase (EC 3.5.2.6), blaC (P9WKD3). Source: Irreversible inhibition of the Mycobacterium tuberculosis beta-lactamase by clavulanate (PMID 17915954).
  H2O + Ampicillin => Substituted beta-amino acid; rate law Michaelis-Menten; recombinant; concentration(unknown compound) 1.7e-09 to 3e-07 M, kcat 11 ± 0.3333 s^-1, kcat/Km(Ampicillin) 1.35e+06 ± 6.667e+04 M^-1 s^-1, Km(Ampicillin) 8e-06 ± 3e-07 M
Nocardia farcinica: beta-lactamase (EC 3.5.2.6), bla (Q5YXD6). Source: Partial characterization of Nocardia farcinica beta-lactamases (PMID 8239595).
  H2O + Ampicillin => Substituted beta-amino acid; inhibited by Cefotaxime; rate law Inhibition; pH 7, 37 °C; Ki(Cefotaxime) 0.00011 ± 4.6e-05 M, concentration(Cefotaxime) 1e-05 to 4e-05 M, concentration(Ampicillin) 0.0001 to 0.0005 M
  Ampicillin + H2O => Substituted beta-amino acid; pH 7, 37 °C; Km(Ampicillin) 0.00053 ± 0.000286 M, concentration(Ampicillin) 0.0001 to 0.0005 M
Providencia stuartii: beta-lactamase (EC 3.5.2.6), bla TEM-60 (O68473). Source: Biochemical characterization of laboratory mutants of extended-spectrum beta-lactamase TEM-60 (PMID 15328132).
  Ampicillin + H2O => Substituted beta-amino acid
  values for mutant P51L, pH 7.0, 30.0 °C: Km(Ampicillin) 0.00045 M, kcat(Ampicillin) 3.2 s^-1, kcat/Km(Ampicillin) 7000 M^-1 s^-1
  values for mutant S164R, pH 7.0, 30.0 °C: Km(Ampicillin) 0.000335 M, kcat(Ampicillin) 146 s^-1, kcat/Km(Ampicillin) 4.4e+05 M^-1 s^-1
  values for mutant K104E, pH 7.0, 30.0 °C: Km(Ampicillin) 4.2e-06 M, kcat(Ampicillin) 0 s^-1, kcat/Km(Ampicillin) 0 M^-1 s^-1
Providencia stuartii: beta-lactamase (EC 3.5.2.6), bla TEM-60 (O68473). Source: Ceftazidime and aztreonam resistance in Providencia stuartii: characterization of a natural TEM-derived extended-spectrum beta-lactamase, TEM-60 (PMID 9624494).
  Ampicillin + H2O => Substituted beta-amino acid; rate law Michaelis-Menten; recombinant; kcat/Km(Ampicillin) 9e+05 M^-1 s^-1, kcat 18 s^-1, Km(Ampicillin) 9e-06 M
Pseudomonas aeruginosa: beta-lactamase (EC 3.5.2.6), blaVIM-13 (Q2HY42). Source: Characterization of the new metallo-beta-lactamase VIM-13 and its integron-borne gene from a Pseudomonas aeruginosa clinical isolate in Spain (PMID 18644957).
  Ampicillin + H2O => Substituted beta-amino acid; cofactor Zn2+; rate law Michaelis-Menten; recombinant; pH 7.5, 25 °C; concentration(Zn2+) 5e-05 M, kcat/Km(Ampicillin) 3.4e+05 M^-1 s^-1, Km(Ampicillin) 0.000197 ± 4.8e-05 M, kcat 67 ± 9.5 s^-1
Pseudomonas aeruginosa: beta-lactamase (EC 3.5.2.6), blaVIM (Q9XAY4). Source: Characterization of the new metallo-beta-lactamase VIM-13 and its integron-borne gene from a Pseudomonas aeruginosa clinical isolate in Spain (PMID 18644957).
  Ampicillin + H2O => Substituted beta-amino acid; cofactor Zn2+; rate law Michaelis-Menten; recombinant; pH 7.5, 25 °C; Km(Ampicillin) 0.001737 ± 0.000376 M, concentration(Zn2+) 5e-05 M, kcat/Km(Ampicillin) 1.8e+05 M^-1 s^-1, kcat 307 ± 67 s^-1
Pseudomonas putida: beta-lactamase (EC 3.5.2.6), blaVIM-6 (Q8GCU7). Source: Characterisation of the metallo-beta-lactamase VIM-6 and its genetic support (PMID 18757180).
  H2O + Ampicillin => Substituted beta-amino acid; rate law Michaelis-Menten; recombinant; 30 °C; kcat/Km(Ampicillin) 2.5e+07 M^-1 s^-1, kcat 560 s^-1, Km(Ampicillin) 2.3e-05 M
Serratia marcescens: beta-lactamase (EC 3.5.2.6), SME-1 (P52682). Source: Amino acid residues that contribute to substrate specificity of class A beta-lactamase SME-1 (PMID 16048956).
  H2O + Ampicillin => Substituted beta-amino acid; recombinant; kcat 58 ± 4 s^-1, concentration(Ampicillin) 1e-05 to 0.0032 M, Km(Ampicillin) 0.00059 ± 1.7e-05 M, kcat/Km(Ampicillin) 1e+05 M^-1 s^-1
  Ampicillin + H2O => Substituted beta-amino acid
  H2O + Ampicillin => Substituted beta-amino acid
Serratia marcescens: beta-lactamase (EC 3.5.2.6), P52699. Source: Molecular characterization of an enterobacterial metallo beta-lactamase found in a clinical isolate of Serratia marcescens that shows imipenem resistance (PMID 8141584).
  Ampicillin + H2O => Substituted beta-amino acid; cofactor Zn2+; rate law Michaelis-Menten; recombinant; pH 7, 30 °C; concentration(Zn2+) 0.0001 M, Km(Ampicillin) 2.15e-06 M
Shewanella algae: beta-lactamase (EC 3.5.2.6), blaOXA-55 (Q6VCW0). Source: Genetic and biochemical characterization of a chromosome-encoded carbapenem-hydrolyzing ambler class D beta-lactamase from Shewanella algae (PMID 15105119).
  H2O + Ampicillin => Substituted beta-amino acid; recombinant; pH 7, 30 °C; Km(Ampicillin) 0.0005 M, kcat/Km(Ampicillin) 1.5e+04 M^-1 s^-1, kcat 8 s^-1
Staphylococcus aureus: beta-lactamase (EC 3.5.2.6), blaZ (P00807). Source: Characterization of four beta-lactamases produced by Staphylococcus aureus (PMID 1605608).
  Ampicillin + H2O => Substituted beta-amino acid; pH 6, 37 °C; concentration(Ampicillin) 0.000111 to 0.001 M, kcat 308 ± 9 s^-1, Km(Ampicillin) 0.000255 ± 1.1e-05 M
  Ampicillin + H2O => Substituted beta-amino acid; pH 6, 37 °C; concentration(Ampicillin) 0.000111 to 0.001 M, Km(Ampicillin) 0.00016 ± 4.9e-05 M, kcat 412 ± 73 s^-1
  H2O + Ampicillin => Substituted beta-amino acid; pH 6, 37 °C; concentration(Ampicillin) 0.000111 to 0.001 M, Km(Ampicillin) 0.000122 ± 3e-06 M, kcat 355 ± 9 s^-1
  Ampicillin + H2O => Substituted beta-amino acid; pH 6, 37 °C; concentration(Ampicillin) 0.000111 to 0.001 M, Km(Ampicillin) 0.000129 ± 1.6e-05 M, kcat 133 ± 6 s^-1
Stenotrophomonas maltophilia: beta-lactamase (EC 3.5.2.6).
  Ampicillin + H2O => Substituted beta-amino acid; rate law Michaelis-Menten; recombinant; pH 7, 25 °C; kcat 520 ± 10 s^-1, concentration(Ampicillin) 5.5e-05 to 0.00055 M, Km(Ampicillin) 5.5e-05 ± 5e-06 M, kcat/Km(Ampicillin) 9.5e+06 M^-1 s^-1
  Ampicillin + H2O => Substituted beta-amino acid; rate law Michaelis-Menten; recombinant; pH 7, 25 °C; kcat 580 ± 20 s^-1, Km(Ampicillin) 0.0003 ± 1.5e-05 M, kcat/Km(Ampicillin) 1.9e+06 M^-1 s^-1, concentration(Ampicillin) 3e-05 to 0.003 M
  Ampicillin + H2O => Substituted beta-amino acid; rate law Michaelis-Menten; recombinant; pH 7, 25 °C; concentration(Ampicillin) 5.5e-06 to 0.00055 M, Km(Ampicillin) 5.5e-05 ± 5e-06 M, kcat 520 ± 10 s^-1
Stenotrophomonas maltophilia: beta-lactamase (EC 3.5.2.6), blaS (O51899). Source: An overview of the kinetic parameters of class B beta-lactamases (PMID 8471035).
  H2O + Ampicillin => Substituted beta-amino acid; rate law Michaelis-Menten; pH 7, 35 °C; kcat/Km(Ampicillin) 4.4e+06 M^-1 s^-1, Km(Ampicillin) 4e-05 ± 3e-06 M, kcat 175 s^-1
Stenotrophomonas maltophilia: beta-lactamase (EC 3.5.2.6), P52700. Source: Probing substrate binding to metallo-beta-lactamase L1 from Stenotrophomonas maltophilia by using site-directed mutagenesis (PMID 11876827).
  Ampicillin + H2O => Substituted beta-amino acid; rate law Michaelis-Menten; recombinant; pH 7, 25 °C; concentration(Ampicillin) 5.5e-05 to 0.00055 M, kcat 520 ± 10 s^-1, kcat/Km(Ampicillin) 9.5e+06 M^-1 s^-1, Km(Ampicillin) 5.5e-05 ± 5e-06 M
  Ampicillin + H2O => Substituted beta-amino acid
  H2O + Ampicillin => Substituted beta-amino acid
Treponema pallidum: beta-lactamase (EC 3.5.2.6), TP_0574 (P29723). Source: A novel beta-lactamase activity from a penicillin-binding protein of Treponema pallidum and why syphilis is still treatable with penicillin (PMID 14747460).
  Ampicillin + H2O => Substituted beta-amino acid; rate law Michaelis-Menten; recombinant; pH 7.4, 22 °C; concentration(Ampicillin) 2e-06 to 5e-05 M, Km(Ampicillin) 1.21e-05 M, kcat/Km(Ampicillin) 5.6e-05 ± 1.8e-05 M^-1 s^-1, concentration(unknown compound) 2e-08 M, kcat 6.8 s^-1